# carotenoid beta-end group lyase (decyclizing)
KEGG reaction R07856

Equation
beta-Zeacarotene <=> 7,8-Dihydro-beta-carotene

Compounds
beta-Zeacarotene (C05434, C40H58)
7,8-Dihydro-beta-carotene (C16291, C40H58)

Substrate-product pairs
beta-Zeacarotene / 7,8-Dihydro-beta-carotene (RC01964)

Pathways
Carotenoid biosynthesis (map00906)

Enzymes
lycopene beta-cyclase (EC 5.5.1.19)

Orthologs
lycopene beta-cyclase (lcyB, crtL1, K06443): Arabidopsis LYC

Comment
lycopene beta cyclase

Cross-references
RHEA: 67983
